Reaction: alpha-D-glucose + ADP-alpha-D-glucose = alpha,alpha-trehalose + H(+) + ADP
Mass and charge balanced.
Compounds:
- alpha-D-glucose (MNXM1105027; chebi:17925), C6H12O6, charge 0, SMILES OC[C@H]1O[C@H](O)[C@H](O)[C@@H](O)[C@@H]1O
- ADP-alpha-D-glucose (MNXM1105977; chebi:57498), C16H23N5O15P2, charge -2, SMILES NC1=NC=NC2=C1N=CN2[C@@H]1O[C@H](COP(=O)([O-])OP(=O)([O-])O[C@H]2O[C@H](CO)[C@@H](O)[C@H](O)[C@H]2O)[C@@H](O)[C@H]1O
- alpha,alpha-trehalose (MNXM1364185; chebi:16551), C12H22O11, charge 0, SMILES OC[C@H]1O[C@H](O[C@H]2O[C@H](CO)[C@@H](O)[C@H](O)[C@H]2O)[C@H](O)[C@@H](O)[C@@H]1O
- H(+) (MNXM1; mnx:PROTON), H, charge 1, SMILES [H+]
- ADP (MNXM40333; chebi:456216), C10H12N5O10P2, charge -3, SMILES NC1=NC=NC2=C1N=CN2[C@@H]1O[C@H](COP(=O)([O-])OP(=O)([O-])[O-])[C@@H](O)[C@H]1O

The same reaction in each source database:
- ModelSEED: ADPglucose + alpha-D-Glucose = ADP + TRHL

Names: ADP-glucose: D-glucose 1-alpha-D-glucosyltransferase; R08946; alpha,alpha-trehalose synthase
EC numbers: 2.4.1.245 (alpha,alpha-trehalose synthase)
Source identifiers: ModelSEED rxn15877
MetaNetX MNXR173617
